Lipids involved in TGN trafficking
Trans-Golgi network sorting. F. Gu, et al. Cell Mol Life Sci. ;58(8):1067-1084. PMC1424219, F3

Lipids involved in TGN trafficking. Lipids from the PI and PC synthesis pathways are involved in post-TGN transport. Sec14/PITP regulates post-TGN transport probably by sensing and balancing between the two pathways. Along the PC pathway, ARF-activated phospholipase D (PLD) hydrolyzes PC to PA. PA may stimulate the recruitment of the protein machinery required for budding. Along the PI pathway, PI4P and PI(4,5)P2 are important lipids for recruiting coat proteins for budding and for regulating actin cytoskeletal proteins around the TGN. PI4 kinase further interacts with frequenin and is probably involved in sensing Ca2+ for regulated secretion. PI(4,5)P2 is known to be an activator of ARF and conversely, ARF and PA can stimulate the production of PI(4,5)P2. ARF was recently shown to directly recruit PI4 kinase and PI4,5 kinase to the TGN, an additional way of converging lipid kinases, coat machinery and actin cytoskeleton proteins in post-TGN transport.
